CAPN13 (Homo sapiens): relations recorded in Comparative Toxicogenomics Database
This database curates links between chemicals and genes. Its gene-to-gene pairs are inferred by rule, often only because both genes are linked to the same chemical, so the cited papers may not show a direct effect.

CAPN13 is affected by 17beta-estradiol [PMID 25321415]; CGP 52608 [PMID 28238834]; aflatoxin B1 [PMID 27153756]; benzo[a]pyrene [PMID 27901495]; nickel atom [PMID 24768652, 25583101]; zoledronic acid [PMID 24714768].
CAPN13 is in a complex with RORA.